Organism: Arabidopsis thaliana
Source: PlantRegMap (part 6 of 8)

- AT4G27810, uncharacterized protein: ChIP-seq (seedling)
- BGLU9 (AT4G27820), beta glucosidase 9: ChIP-seq (seedling)
- BGLU10 (AT4G27830), beta glucosidase 10: ChIP-seq (seedling)
- MTM1 (AT4G27940), manganese tracking factor for mitochondrial SOD2: ChIP-seq (seedling)
- UBC9 (AT4G27960), ubiquitin conjugating enzyme 9: ChIP-seq (seedling)
- AT4G28005, NADH dehydrogenase ubiquinone 1 alpha subcomplex subunit: ChIP-seq (seedling)
- AT4G28070, AFG1-like ATPase family protein: ChIP-seq (seedling)
- AT4G28230, uncharacterized protein: ChIP-seq (seedling)
- AT4G28240, Wound-responsive family protein: ChIP-seq (seedling)
- EXPB3 (AT4G28250), expansin B3: ChIP-seq (seedling)
- AT4G28370, RING/U-box superfamily protein: ChIP-seq (seedling)
- AAC3 (AT4G28390), ADP/ATP carrier 3: ChIP-seq (seedling)
- PHB1 (AT4G28510), prohibitin 1: ChIP-seq (seedling)
- CKL6 (AT4G28540), casein kinase I-like 6: ChIP-seq (seedling)
- RIC7 (AT4G28560), PAK-box/P21-Rho-binding family protein: ChIP-seq (seedling)
- PHR1 (AT4G28610), phosphate starvation response 1: ChIP-seq (seedling)
- ABCB23 (AT4G28630), ABC transporter of the mitochondrion 1: ChIP-seq (seedling)
- AT4G28706, pfkB-like carbohydrate kinase family protein: ChIP-seq (seedling)
- AT4G28830, S-adenosyl-L-methionine-dependent methyltransferases superfamily protein: ChIP-seq (seedling)
- AT4G29000, Tesmin/TSO1-like CXC domain-containing protein: ChIP-seq (seedling)
- AT4G29050, Concanavalin A-like lectin protein kinase family protein: ChIP-seq (seedling)
- emb2726 (AT4G29060), elongation factor Ts family protein: ChIP-seq (seedling)
- HXK1 (AT4G29130), hexokinase 1: ChIP-seq (seedling)
- OZF2 (AT4G29190), Zinc finger C-x8-C-x5-C-x3-H type family protein: ChIP-seq (seedling)
- PRF4 (AT4G29340), profilin 4: ChIP-seq (seedling)
- AT4G29390, Ribosomal protein S30 family protein: ChIP-seq (seedling)
- AT4G29400, oxidoreductase/transition metal ion-binding protein (DUF3531): ChIP-seq (seedling)
- AT4G29490, Metallopeptidase M24 family protein: ChIP-seq (seedling)
- PRMT11 (AT4G29510), arginine methyltransferase 11: ChIP-seq (seedling)
- AT4G29520, nucleophosmin: ChIP-seq (seedling)
- AT4G29530, Pyridoxal phosphate phosphatase-related protein: ChIP-seq (seedling)
- AT4G29680, Alkaline-phosphatase-like family protein: ChIP-seq (seedling)
- AT4G29735, uncharacterized protein: ChIP-seq (seedling)
- CFIM-25 (AT4G29820), homolog of CFIM-25: ChIP-seq (seedling)
- VIP3 (AT4G29830), Transducin/WD40 repeat-like superfamily protein: ChIP-seq (seedling)
- MTO2 (AT4G29840), Pyridoxal-5'-phosphate-dependent enzyme family protein: ChIP-seq (seedling)
- ORC5 (AT4G29910), origin recognition complex protein 5: ChIP-seq (seedling)
- AT4G30090, golgin family A protein: ChIP-seq (seedling)
- ATR2 (AT4G30210), P450 reductase 2: ChIP-seq (seedling)
- RUXF (AT4G30220), small nuclear ribonucleoprotein F: ChIP-seq (seedling)
- XTH19 (AT4G30290), xyloglucan endotransglucosylase/hydrolase 19: ChIP-seq (seedling)
- ABCE3 (AT4G30300), non-intrinsic ABC protein 15: ChIP-seq (seedling)
- AT4G30310, FGGY family of carbohydrate kinase: ChIP-seq (seedling)
- AT4G30400, RING/U-box superfamily protein: ChIP-seq (seedling)
- AT4G30470, NAD(P)-binding Rossmann-fold superfamily protein: ChIP-seq (seedling)
- AT4G30500, transmembrane protein (DUF788): ChIP-seq (seedling)
- ATG18B (AT4G30510), autophagy 18 B-like protein: ChIP-seq (seedling)
- SARK (AT4G30520), Leucine-rich repeat protein kinase family protein: ChIP-seq (seedling)
- GGP1 (AT4G30530), Class I glutamine amidotransferase-like superfamily protein: ChIP-seq (seedling)
- CNGC9 (AT4G30560), cyclic nucleotide gated channel 9: ChIP-seq (seedling)
- AT4G30650, Low temperature and salt responsive protein family: ChIP-seq (seedling)
- AT4G30660, Low temperature and salt responsive protein family: ChIP-seq (seedling)
- AT4G30670, Putative membrane lipoprotein: ChIP-seq (seedling)
- AT4G30820, cyclin-dependent kinase-activating kinase assembly factor-related / CDK-activating kinase assembly factor-like protein: ChIP-seq (seedling)
- AT4G30825, Tetratricopeptide repeat (TPR)-like superfamily protein: ChIP-seq (seedling)
- AT4G30840, Transducin/WD40 repeat-like superfamily protein: ChIP-seq (seedling)
- SIP3 (AT4G30960), SOS3-interacting protein 3: ChIP-seq (seedling)
- AT4G30990, ARM repeat superfamily protein: ChIP-seq (seedling)
- SKB1 (AT4G31120), SHK1 binding protein 1: ChIP-seq (seedling)
- AT4G31150, endonuclease V family protein: ChIP-seq (seedling)
- AT4G31170, Protein kinase superfamily protein: ChIP-seq (seedling)
- AT4G31180, Class II aminoacyl-tRNA and biotin synthetases superfamily protein: ChIP-seq (seedling)
- AT4G31210, DNA topoisomerase, type IA, core: ChIP-seq (seedling)
- PBA1 (AT4G31300), N-terminal nucleophile aminohydrolases (Ntn hydrolases) superfamily protein: ChIP-seq (seedling)
- AT4G31360, selenium binding protein: ChIP-seq (seedling)
- AT4G31450, RING/U-box superfamily protein: ChIP-seq (seedling)
- AT4G31490, Coatomer, beta subunit: ChIP-seq (seedling)
- EXO70G1 (AT4G31540), exocyst subunit exo70 family protein G1: ChIP-seq (seedling)
- WRKY11 (AT4G31550), WRKY DNA-binding protein 11: ChIP-seq (seedling)
- CSLC5 (AT4G31590), Cellulose-synthase-like C5: ChIP-seq (seedling)
- UTr7 (AT4G31600), UDP-N-acetylglucosamine (UAA) transporter family: ChIP-seq (seedling)
- REM1 (AT4G31610), Transcriptional factor B3 family protein: ChIP-seq (seedling)
- UBP18 (AT4G31670), ubiquitin-specific protease 18: ChIP-seq (seedling)
- TAFII15 (AT4G31720), TBP-associated factor II 15: ChIP-seq (seedling)
- AT4G31790, Tetrapyrrole (Corrin/Porphyrin) Methylase: ChIP-seq (seedling)
- AT4G31830, uncharacterized protein: ChIP-seq (seedling)
- PGR3 (AT4G31850), proton gradient regulation 3: ChIP-seq (seedling)
- AT4G31985, Ribosomal protein L39 family protein: ChIP-seq (seedling)
- HSL1 (AT4G32010), HSI2-like 1: ChIP-seq (seedling)
- Phox4 (AT4G32070), Octicosapeptide/Phox/Bem1p (PB1) domain-containing protein / tetratricopeptide repeat (TPR)-containing protein: ChIP-seq (seedling)
- AT4G32190, Myosin heavy chain-related protein: ChIP-seq (seedling)
- AT4G32272, Nucleotide/sugar transporter family protein: ChIP-seq (seedling)
- AT4G32285, ENTH/ANTH/VHS superfamily protein: ChIP-seq (seedling)
- APX6 (AT4G32320), ascorbate peroxidase 6: ChIP-seq (seedling)
- AT4G32350, Regulator of Vps4 activity in the MVB pathway protein: ChIP-seq (seedling)
- SHS1 (AT4G32400), Mitochondrial substrate carrier family protein: ChIP-seq (seedling)
- AT4G32475, tRNA-Gly: ChIP-seq (seedling)
- AT4G32480, sugar phosphate exchanger, putative (DUF506): ChIP-seq (seedling)
- SHM3 (AT4G32520), serine hydroxymethyltransferase 3: ChIP-seq (seedling)
- AT4G32620, Enhancer of polycomb-like transcription factor protein: ChIP-seq (seedling)
- AT4G32680, uncharacterized protein: ChIP-seq (seedling)
- GLB3 (AT4G32690), hemoglobin 3: ChIP-seq (seedling)
- PERK14 (AT4G32710), Protein kinase superfamily protein: ChIP-seq (seedling)
- AT4G32785: ChIP-seq (seedling)
- AT4G32900, Peptidyl-tRNA hydrolase II (PTH2) family protein: ChIP-seq (seedling)
- SQD1 (AT4G33030), sulfoquinovosyldiacylglycerol 1: ChIP-seq (seedling)
- AT4G33080, AGC (cAMP-dependent, cGMP-dependent and protein kinase C) kinase family protein: ChIP-seq (seedling)
- APM1 (AT4G33090), aminopeptidase M1: ChIP-seq (seedling)
- AT4G33140, Haloacid dehalogenase-like hydrolase (HAD) superfamily protein: ChIP-seq (seedling)
- AT4G33160, F-box family protein: ChIP-seq (seedling)
- AT4G33400, Vacuolar import/degradation, Vid27-related protein: ChIP-seq (seedling)
- SPPL1 (AT4G33410), SIGNAL PEPTIDE PEPTIDASE-LIKE 1: ChIP-seq (seedling)
- AT4G33440, Pectin lyase-like superfamily protein: ChIP-seq (seedling)
- ABCI10 (AT4G33460), ABC transporter family protein: ChIP-seq (seedling)
- KUP5 (AT4G33530), K+ uptake permease 5: ChIP-seq (seedling)
- AT4G33565, RING/U-box superfamily protein: ChIP-seq (seedling)
- AT4G33640, costars family protein: ChIP-seq (seedling)
- AT4G33666, uncharacterized protein: ChIP-seq (seedling)
- AGD2 (AT4G33680), Pyridoxal phosphate (PLP)-dependent transferases superfamily protein: ChIP-seq (seedling)
- AT4G33690, G patch domain protein: ChIP-seq (seedling)
- EMB2758 (AT4G33990), Tetratricopeptide repeat (TPR)-like superfamily protein: ChIP-seq (seedling)
- CCoAOMT1 (AT4G34050), S-adenosyl-L-methionine-dependent methyltransferases superfamily protein: ChIP-seq (seedling)
- AT4G34090, cyclin delta-3: ChIP-seq (seedling)
- LEJ1 (AT4G34120), Cystathionine beta-synthase (CBS) family protein: ChIP-seq (seedling)
- AT4G34140, D111/G-patch domain-containing protein: ChIP-seq (seedling)
- SEP1 (AT4G34190), K-box region and MADS-box transcription factor family protein: ChIP-seq (seedling)
- AT4G34215, carbohydrate esterase, putative (DUF303): ChIP-seq (seedling)
- AT4G34265, uncharacterized protein: ChIP-seq (seedling)
- XLG2 (AT4G34390), extra-large GTP-binding protein 2: ChIP-seq (seedling)
- AT4G34412, EKC/KEOPS complex subunit tprkb-like protein: ChIP-seq (seedling)
- AT4G34420, P-loop containing nucleoside triphosphate hydrolases superfamily protein: ChIP-seq (seedling)
- SQS2 (AT4G34650), squalene synthase 2: ChIP-seq (seedling)
- AVA-P1 (AT4G34720), ATPase, F0/V0 complex, subunit C protein: ChIP-seq (seedling)
- MRL1 (AT4G34830), Pentatricopeptide repeat (PPR) superfamily protein: ChIP-seq (seedling)
- AT4G34840, Phosphorylase superfamily protein: ChIP-seq (seedling)
- A/N-InvB (AT4G34860), Plant neutral invertase family protein: ChIP-seq (seedling)
- XDH2 (AT4G34900), xanthine dehydrogenase 2: ChIP-seq (seedling)
- AT4G34910, P-loop containing nucleoside triphosphate hydrolases superfamily protein: ChIP-seq (seedling)
- MSI3 (AT4G35050), Transducin family protein / WD-40 repeat family protein: ChIP-seq (seedling)
- AT4G35295, homoserine kinase, putative / HSK: ChIP-seq (seedling)
- CPK5 (AT4G35310), calmodulin-domain protein kinase 5: ChIP-seq (seedling)
- AT4G35380, SEC7-like guanine nucleotide exchange family protein: ChIP-seq (seedling)
- RKD5 (AT4G35590), RWP-RK domain-containing protein: ChIP-seq (seedling)
- AT4G35610, zinc finger (C2H2 type) family protein: ChIP-seq (seedling)
- DAZ3 (AT4G35700), zinc finger (C2H2 type) family protein: ChIP-seq (seedling)
- AT4G35730, Regulator of Vps4 activity in the MVB pathway protein: ChIP-seq (seedling)
- AT4G35750, SEC14 cytosolic factor family protein / phosphoglyceride transfer family protein: ChIP-seq (seedling)
- LTO1 (AT4G35760), NAD(P)H dehydrogenase (quinone)s: ChIP-seq (seedling)
- NRPB1 (AT4G35800), RNA polymerase II large subunit: ChIP-seq (seedling)
- GB2 (AT4G35860), GTP-binding 2: ChIP-seq (seedling)
- AT4G35940, uncharacterized protein: ChIP-seq (seedling)
- AT4G35985, Senescence/dehydration-associated protein-like protein: ChIP-seq (seedling)
- AT4G36010, Pathogenesis-related thaumatin superfamily protein: ChIP-seq (seedling)
- AT4G36032, ncRNA: ChIP-seq (seedling)
- bHLH11 (AT4G36060), basic helix-loop-helix (bHLH) DNA-binding superfamily protein: ChIP-seq (seedling)
- AT4G36140, disease resistance protein (TIR-NBS-LRR class): ChIP-seq (seedling)
- D2HGDH (AT4G36400), FAD-linked oxidases family protein: ChIP-seq (seedling)
- AT4G36440, G-protein coupled receptor: ChIP-seq (seedling)
- LCB1 (AT4G36480), long-chain base1: ChIP-seq (seedling)
- AT4G36550, ARM repeat superfamily protein: ChIP-seq (seedling)
- AT4G36750, Quinone reductase family protein: ChIP-seq (seedling)
- AT4G36820, calcium uniporter (DUF607): ChIP-seq (seedling)
- SPT (AT4G36930), basic helix-loop-helix (bHLH) DNA-binding superfamily protein: ChIP-seq (seedling)
- AT4G37020, initiation factor 4A-like protein: ChIP-seq (seedling)
- AT4G37180, Homeodomain-like superfamily protein: ChIP-seq (seedling)
- AT4G37190, plasma membrane, autoregulation-binding site, misato segment II, myosin-like, tubulin/FtsZ protein: ChIP-seq (seedling)
- AT4G37240, HTH-type transcriptional regulator: ChIP-seq (seedling)
- CYP81D4 (AT4G37330), cytochrome P450, family 81, subfamily D, polypeptide 4: ChIP-seq (seedling)
- AT4G37432, ncRNA: ChIP-seq (seedling)
- CYCB1;1 (AT4G37490), CYCLIN B1;1: ChIP-seq (seedling)
- AT4G37820, uncharacterized protein: ChIP-seq (seedling)
- AT4G37900, hypothetical protein (duplicated DUF1399): ChIP-seq (seedling)
- AT4G38050, Xanthine/uracil permease family protein: ChIP-seq (seedling)
- AT4G38120, ARM repeat superfamily protein: ChIP-seq (seedling)
- FRS9 (AT4G38170), FAR1-related sequence 9: ChIP-seq (seedling)
- AT4G38280, integral membrane hemolysin-III-like protein: ChIP-seq (seedling)
- AT4G38350, Patched family protein: ChIP-seq (seedling)
- LAZ1 (AT4G38360), organic solute transporter ostalpha protein (DUF300): ChIP-seq (seedling)
- AT4G38380, MATE efflux family protein: ChIP-seq (seedling)
- AT4G38495, chromatin-remodeling complex subunit: ChIP-seq (seedling)
- AT4G38520, Protein phosphatase 2C family protein: ChIP-seq (seedling)
- AT4G38545, ncRNA: ChIP-seq (seedling)
- AT4G38550, phospholipase-like protein (PEARLI 4) family protein: ChIP-seq (seedling)
- PIS2 (AT4G38570), Putative CDP-diacylglycerol-inositol 3-phosphatidyltransferase 2: ChIP-seq (seedling)
- AT4G38640, Plasma-membrane choline transporter family protein: ChIP-seq (seedling)
- AT4G38670, Pathogenesis-related thaumatin superfamily protein: ChIP-seq (seedling)
- AT4G38780, pre-mRNA-processing-splicing factor-like protein: ChIP-seq (seedling)
- AT4G38781, uncharacterized protein: ChIP-seq (seedling)
- BPC5 (AT4G38910), basic pentacysteine 5: ChIP-seq (seedling)
- VHA-C3 (AT4G38920), vacuolar-type H[+]-ATPase C3: ChIP-seq (seedling)
- AT4G38932, ncRNA: ChIP-seq (seedling)
- AT4G38940, Galactose oxidase/kelch repeat superfamily protein: ChIP-seq (seedling)
- VHA-A3 (AT4G39080), vacuolar proton ATPase A3: ChIP-seq (seedling)
- AT4G39140, RING/U-box superfamily protein: ChIP-seq (seedling)
- AT4G39150, DNAJ heat shock N-terminal domain-containing protein: ChIP-seq (seedling)
- AT4G39160, Homeodomain-like superfamily protein: ChIP-seq (seedling)
- APL3 (AT4G39210), Glucose-1-phosphate adenylyltransferase family protein: ChIP-seq (seedling)
- AT4G39230, NmrA-like negative transcriptional regulator family protein: ChIP-seq (seedling)
- AT4G39235, uncharacterized protein: ChIP-seq (seedling)
- AT4G39270, Leucine-rich repeat protein kinase family protein: ChIP-seq (seedling)
- AT4G39361, ncRNA: ChIP-seq (seedling)
- AT4G39380, TSL-kinase interacting-like protein: ChIP-seq (seedling)
- WRKY13 (AT4G39410), WRKY DNA-binding protein 13: ChIP-seq (seedling)
- AT4G39530, Tetratricopeptide repeat (TPR)-like superfamily protein: ChIP-seq (seedling)
- AT4G39550, Galactose oxidase/kelch repeat superfamily protein: ChIP-seq (seedling)
- AT4G39590, Galactose oxidase/kelch repeat superfamily protein: ChIP-seq (seedling)
- AT4G39600, Galactose oxidase/kelch repeat superfamily protein: ChIP-seq (seedling)
- AT4G39670, Glycolipid transfer protein (GLTP) family protein: ChIP-seq (seedling)
- AT4G39680, SAP domain-containing protein: ChIP-seq (seedling)
- AT4G39865, tRNA-Arg: ChIP-seq (seedling)
- RABH1c (AT4G39890), RAB GTPase homolog H1C: ChIP-seq (seedling)
- AT4G39930, uncharacterized protein: ChIP-seq (seedling)
- AT4G39955, alpha/beta-Hydrolases superfamily protein: ChIP-seq (seedling)
- AT4G39986: ChIP-seq (seedling)
- RABA4B (AT4G39990), RAB GTPase homolog A4B: ChIP-seq (seedling)
- AT4G40030, Histone superfamily protein: ChIP-seq (seedling)
- AT4G40040, Histone superfamily protein: ChIP-seq (seedling)
- AT4G40042, Microsomal signal peptidase 12 kDa subunit (SPC12): ChIP-seq (seedling)
- AT5G01020, Protein kinase superfamily protein: ChIP-seq (seedling)
- AT5G01050, Laccase/Diphenol oxidase family protein: ChIP-seq (seedling)
- AT5G01110, Tetratricopeptide repeat (TPR)-like superfamily protein: ChIP-seq (seedling)
- AT5G01120, hypothetical protein (DUF674): ChIP-seq (seedling)
- AT5G01175, ncRNA: ChIP-seq (seedling)
- AT5G01215, ncRNA: ChIP-seq (seedling)
- AT5G01350, UvrABC system C protein: ChIP-seq (seedling)
- AT5G01420, Glutaredoxin family protein: ChIP-seq (seedling)
- AT5G01460, LMBR1-like membrane protein: ChIP-seq (seedling)
- RUS5 (AT5G01510), root UVB sensitive protein (Protein of unknown function, DUF647): ChIP-seq (seedling)
- AT5G01570, plectin-like protein: ChIP-seq (seedling)
- AT5G01595, ncRNA: ChIP-seq (seedling)
- FER1 (AT5G01600), ferretin 1: ChIP-seq (seedling)
- BRCA2B (AT5G01630), BRCA2-like B: ChIP-seq (seedling)
- AT5G01670, NAD(P)-linked oxidoreductase superfamily protein: ChIP-seq (seedling)
- AT5G01720, RNI-like superfamily protein: ChIP-seq (seedling)
- SCAR4 (AT5G01730), SCAR family protein 4: ChIP-seq (seedling)
- AT5G01780, 2-oxoglutarate-dependent dioxygenase family protein: ChIP-seq (seedling)
- AT5G01850, Protein kinase superfamily protein: ChIP-seq (seedling)
- AT5G01940, eukaryotic translation initiation factor 2B family protein / eIF-2B family protein: ChIP-seq (seedling)
- PRA1.A1 (AT5G02040), prenylated RAB acceptor 1.A1: ChIP-seq (seedling)
- AT5G02050, Mitochondrial glycoprotein family protein: ChIP-seq (seedling)
- Fes1C (AT5G02150): ChIP-seq (seedling)
- AT5G02160, uncharacterized protein: ChIP-seq (seedling)
- AT5G02220, cyclin-dependent kinase inhibitor: ChIP-seq (seedling)
- AT5G02230, Haloacid dehalogenase-like hydrolase (HAD) superfamily protein: ChIP-seq (seedling)
- AT5G02370, ATP binding microtubule motor family protein: ChIP-seq (seedling)
- DPA (AT5G02470), Transcription factor DP: ChIP-seq (seedling)
- Hsp70-2 (AT5G02490), Heat shock protein 70 (Hsp 70) family protein: ChIP-seq (seedling)
- HSC70-1 (AT5G02500), heat shock cognate protein 70-1: ChIP-seq (seedling)
- AT5G02650, uncharacterized protein: ChIP-seq (seedling)
- AT5G02670, uncharacterized protein: ChIP-seq (seedling)
- AT5G02680, methionine-tRNA ligase: ChIP-seq (seedling)
- AT5G02830, Tetratricopeptide repeat (TPR)-like superfamily protein: ChIP-seq (seedling)
- LCL1 (AT5G02840), LHY/CCA1-like 1: ChIP-seq (seedling)
- UPL4 (AT5G02880), ubiquitin-protein ligase 4: ChIP-seq (seedling)
- AT5G02960, Ribosomal protein S12/S23 family protein: ChIP-seq (seedling)
- AT5G02970, alpha/beta-Hydrolases superfamily protein: ChIP-seq (seedling)
- IMPA-9 (AT5G03070), importin alpha isoform 9: ChIP-seq (seedling)
- LPPgamma (AT5G03080), Phosphatidic acid phosphatase (PAP2) family protein: ChIP-seq (seedling)
- DIP2 (AT5G03210), E3 ubiquitin-protein ligase: ChIP-seq (seedling)
- AT5G03350, Legume lectin family protein: ChIP-seq (seedling)
- AT5G03360, cysteine/histidine-rich C1 domain protein: ChIP-seq (seedling)
- AT5G03430, phosphoadenosine phosphosulfate (PAPS) reductase family protein: ChIP-seq (seedling)
- AT5G03450, Transducin/WD40 repeat-like superfamily protein: ChIP-seq (seedling)
- AT5G03480, RNA-binding (RRM/RBD/RNP motifs) family protein: ChIP-seq (seedling)
- AT5G03490, UDP-Glycosyltransferase superfamily protein: ChIP-seq (seedling)
- AT5G03495, RNA-binding (RRM/RBD/RNP motifs) family protein: ChIP-seq (seedling)
- IREG2 (AT5G03570), iron regulated 2: ChIP-seq (seedling)
- ATMDAR2 (AT5G03630), Pyridine nucleotide-disulfide oxidoreductase family protein: ChIP-seq (seedling)
- SBE2.2 (AT5G03650), starch branching enzyme 2.2: ChIP-seq (seedling)
- AT5G03710, replication factor C large subunit: ChIP-seq (seedling)
- HD2C (AT5G03740), histone deacetylase 2C: ChIP-seq (seedling)
- AT5G03890, uncharacterized protein: ChIP-seq (seedling)
- AT5G03900, Iron-sulfur cluster biosynthesis family protein: ChIP-seq (seedling)
- AT5G04060, S-adenosyl-L-methionine-dependent methyltransferases superfamily protein: ChIP-seq (seedling)
- AT5G04270, DHHC-type zinc finger family protein: ChIP-seq (seedling)
- ZAT6 (AT5G04340), 6: ChIP-seq (seedling)
- VTE5 (AT5G04490), phytol kinase 1 VTE5: ChIP-seq (seedling)
- AT5G04520, 3-oxoacyl-acyl-carrier synthase-like protein (Protein of unknown function DUF455): ChIP-seq (seedling)
- DME (AT5G04560), HhH-GPD base excision DNA repair family protein: ChIP-seq (seedling)
- SIR (AT5G04590), sulfite reductase: ChIP-seq (seedling)
- BIOF (AT5G04620), biotin F: ChIP-seq (seedling)
- AT5G04750, F1F0-ATPase inhibitor protein: ChIP-seq (seedling)
- AT5G04840, bZIP protein: ChIP-seq (seedling)
- AT5G04885, Glycosyl hydrolase family protein: ChIP-seq (seedling)
- SUVH1 (AT5G04940), SU(VAR)3-9 homolog 1: ChIP-seq (seedling)
- TOC34 (AT5G05000), translocon at the outer envelope membrane of chloroplasts 34: ChIP-seq (seedling)
- AT5G05010, clathrin adaptor complexes medium subunit family protein: ChIP-seq (seedling)
- AT5G05100, Single-stranded nucleic acid binding R3H protein: ChIP-seq (seedling)
- AT5G05140, Transcription elongation factor (TFIIS) family protein: ChIP-seq (seedling)
- AT5G05180, myosin heavy chain, striated protein: ChIP-seq (seedling)
- AT5G05330, HMG-box (high mobility group) DNA-binding family protein: ChIP-seq (seedling)
- AT5G05370, Cytochrome b-c1 complex, subunit 8 protein: ChIP-seq (seedling)
- PRA1.B3 (AT5G05380), prenylated RAB acceptor 1.B3: ChIP-seq (seedling)
- AT5G05435, ncRNA: ChIP-seq (seedling)
- EIF2 ALPHA (AT5G05470), eukaryotic translation initiation factor 2 alpha subunit: ChIP-seq (seedling)
- AT5G05480, Peptide-N4-(N-acetyl-beta-glucosaminyl)asparagine amidase A protein: ChIP-seq (seedling)
- SYN1 (AT5G05490), Rad21/Rec8-like family protein: ChIP-seq (seedling)
- MOP10 (AT5G05500), Pollen Ole e 1 allergen and extensin family protein: ChIP-seq (seedling)
- AT5G05570, transducin family protein / WD-40 repeat family protein: ChIP-seq (seedling)
- AT5G05600, 2-oxoglutarate (2OG) and Fe(II)-dependent oxygenase superfamily protein: ChIP-seq (seedling)
- AL1 (AT5G05610), alfin-like 1: ChIP-seq (seedling)
- GCP2 (AT5G05620), gamma-tubulin complex protein 2: ChIP-seq (seedling)
- ASA1 (AT5G05730), anthranilate synthase alpha subunit 1: ChIP-seq (seedling)
- UGT76C2 (AT5G05860), UDP-glucosyl transferase 76C2: ChIP-seq (seedling)
- AT5G05890, UDP-Glycosyltransferase superfamily protein: ChIP-seq (seedling)
- DHS (AT5G05920), deoxyhypusine synthase: ChIP-seq (seedling)
- AT5G05985, tRNA-Val: ChIP-seq (seedling)
- AT5G06120, ARM repeat superfamily protein: ChIP-seq (seedling)
- CYC1BAT (AT5G06150), Cyclin family protein: ChIP-seq (seedling)
- AT5G06165, ncRNA: ChIP-seq (seedling)
- AT5G06220, LETM1-like protein: ChIP-seq (seedling)
- AT5G06280, uncharacterized protein: ChIP-seq (seedling)
- FLA17 (AT5G06390), FASCICLIN-like arabinogalactan protein 17 precursor: ChIP-seq (seedling)
- UBA 2 (AT5G06460), ubiquitin activating enzyme 2: ChIP-seq (seedling)
- NF-YA10 (AT5G06510), nuclear factor Y, subunit A10: ChIP-seq (seedling)
- AT5G06520, SWAP (Suppressor-of-White-APricot)/surp domain-containing protein: ChIP-seq (seedling)
- AT5G06570, alpha/beta-Hydrolases superfamily protein: ChIP-seq (seedling)
- UBP12 (AT5G06600), ubiquitin-specific protease 12: ChIP-seq (seedling)
- LEA4-5 (AT5G06760), Late Embryogenesis Abundant 4-5: ChIP-seq (seedling)
- AT5G06790, cotton fiber protein: ChIP-seq (seedling)
- AT5G06830, uncharacterized protein: ChIP-seq (seedling)
- AT5G07020, proline-rich family protein: ChIP-seq (seedling)
- AT5G07090, Ribosomal protein S4 (RPS4A) family protein: ChIP-seq (seedling)
- IQD24 (AT5G07240), IQ-domain 24: ChIP-seq (seedling)
- AT5G07315, tRNA-Tyr: ChIP-seq (seedling)
- AT5G07340, Calreticulin family protein: ChIP-seq (seedling)
- Tudor1 (AT5G07350), TUDOR-SN protein 1: ChIP-seq (seedling)
- AT5G07590, Transducin/WD40 repeat-like superfamily protein: ChIP-seq (seedling)
- AT5G07770, Actin-binding FH2 protein: ChIP-seq (seedling)
- AT5G07790, uncharacterized protein: ChIP-seq (seedling)
- AT5G07870, HXXXD-type acyl-transferase family protein: ChIP-seq (seedling)
- AT5G07890, myosin heavy chain-like protein: ChIP-seq (seedling)
- AT5G07940, dentin sialophosphoprotein-like protein: ChIP-seq (seedling)
- AT5G07980, dentin sialophosphoprotein-like protein: ChIP-seq (seedling)
- AT5G08060, furry: ChIP-seq (seedling)
- AT5G08075, tRNA-Ala: ChIP-seq (seedling)
- SYP132 (AT5G08080), syntaxin of plants 132: ChIP-seq (seedling)
- EMB1873 (AT5G08170), porphyromonas-type peptidyl-arginine deiminase family protein: ChIP-seq (seedling)
- NF-YB12 (AT5G08190), nuclear factor Y, subunit B12: ChIP-seq (seedling)
- HEMC (AT5G08280), hydroxymethylbilane synthase: ChIP-seq (seedling)
- YLS8 (AT5G08290), mRNA splicing factor, thioredoxin-like U5 snRNP: ChIP-seq (seedling)
- ATSTE14B (AT5G08335), Isoprenylcysteine carboxyl methyltransferase (ICMT) family: ChIP-seq (seedling)
- AT5G08350, GRAM domain-containing protein / ABA-responsive protein-like protein: ChIP-seq (seedling)
- AT5G08360, Stu1, putative (DUF789): ChIP-seq (seedling)
- AT5G08460, GDSL-like Lipase/Acylhydrolase superfamily protein: ChIP-seq (seedling)
- AT5G08480, VQ motif-containing protein: ChIP-seq (seedling)
- AT5G08535, D111/G-patch domain-containing protein: ChIP-seq (seedling)
- AT5G08565, Transcription initiation Spt4-like protein: ChIP-seq (seedling)
- AT5G08580, Calcium-binding EF hand family protein: ChIP-seq (seedling)
- PDE340 (AT5G08610), P-loop containing nucleoside triphosphate hydrolases superfamily protein: ChIP-seq (seedling)
- STRS2 (AT5G08620), DEA(D/H)-box RNA helicase family protein: ChIP-seq (seedling)
- AT5G08660, D-lactate dehydrogenase (DUF668): ChIP-seq (seedling)
- AT5G08670, ATP synthase alpha/beta family protein: ChIP-seq (seedling)
- AT5G08680, ATP synthase alpha/beta family protein: ChIP-seq (seedling)
- AT5G08690, ATP synthase alpha/beta family protein: ChIP-seq (seedling)
- NDC1 (AT5G08740), NAD(P)H dehydrogenase C1: ChIP-seq (seedling)
- AT5G09240, ssDNA-binding transcriptional regulator: ChIP-seq (seedling)
- KIWI (AT5G09250), ssDNA-binding transcriptional regulator: ChIP-seq (seedling)
- VPS20.2 (AT5G09260), vacuolar protein sorting-associated protein 20.2: ChIP-seq (seedling)
- AT5G09300, thiamine diphosphate-binding fold (THDP-binding) superfamily protein: ChIP-seq (seedling)
- VPS9B (AT5G09320), vacuolar protein sorting-associated 9A-like protein: ChIP-seq (seedling)
- AT5G09380, RNA polymerase III RPC4: ChIP-seq (seedling)
- AT5G09390, CD2-binding protein-like protein: ChIP-seq (seedling)
- KUP7 (AT5G09400), K+ uptake permease 7: ChIP-seq (seedling)
- AT5G09450, Tetratricopeptide repeat (TPR)-like superfamily protein: ChIP-seq (seedling)
- AT5G09560, RNA-binding KH domain-containing protein: ChIP-seq (seedling)
- SCPL19 (AT5G09640), serine carboxypeptidase-like 19: ChIP-seq (seedling)
- PMDH2 (AT5G09660), peroxisomal NAD-malate dehydrogenase 2: ChIP-seq (seedling)
- RLF (AT5G09680), reduced lateral root formation: ChIP-seq (seedling)
- AT5G09760, Plant invertase/pectin methylesterase inhibitor superfamily: ChIP-seq (seedling)
- ACT7 (AT5G09810), actin 7: ChIP-seq (seedling)
- AT5G10070, RNase L inhibitor protein-like protein: ChIP-seq (seedling)
- AT5G10080, Eukaryotic aspartyl protease family protein: ChIP-seq (seedling)
- AT5G10150, UPSTREAM OF FLC protein (DUF966): ChIP-seq (seedling)
- AT5G10200, ARM-repeat/Tetratricopeptide repeat (TPR)-like protein: ChIP-seq (seedling)
- ASN3 (AT5G10240), asparagine synthetase 3: ChIP-seq (seedling)
- AT5G10310, EPIDERMAL PATTERNING FACTOR-like protein: ChIP-seq (seedling)
- AT5G10340, F-box family protein: ChIP-seq (seedling)
- AT5G10350, RNA-binding (RRM/RBD/RNP motifs) family protein: ChIP-seq (seedling)
- AT5G10400, Histone superfamily protein: ChIP-seq (seedling)
- GRF6 (AT5G10450), G-box regulating factor 6: ChIP-seq (seedling)
- AT5G10455, tRNA-Ser: ChIP-seq (seedling)
- AT5G10460, Haloacid dehalogenase-like hydrolase (HAD) superfamily protein: ChIP-seq (seedling)
- AT5G10540, Zincin-like metalloproteases family protein: ChIP-seq (seedling)
- AT5G10620, methyltransferase: ChIP-seq (seedling)
- AT5G10710, centromere protein O: ChIP-seq (seedling)
- HK5 (AT5G10720), histidine kinase 5: ChIP-seq (seedling)
- AT5G10770, Eukaryotic aspartyl protease family protein: ChIP-seq (seedling)
- UBP22 (AT5G10790), ubiquitin-specific protease 22: ChIP-seq (seedling)
- ER (AT5G10810), enhancer of rudimentary protein: ChIP-seq (seedling)
- EMP1 (AT5G10840), Endomembrane protein 70 protein family: ChIP-seq (seedling)
- AT5G10910, mraW methylase family protein: ChIP-seq (seedling)
- AT5G10920, L-Aspartase-like family protein: ChIP-seq (seedling)
- AT5G10946, uncharacterized protein: ChIP-seq (seedling)
- AT5G10980, Histone superfamily protein: ChIP-seq (seedling)
- AT5G11010, Pre-mRNA cleavage complex II protein family: ChIP-seq (seedling)
- AT5G11140, phospholipase-like protein (PEARLI 4) family protein: ChIP-seq (seedling)
- APT5 (AT5G11160), adenine phosphoribosyltransferase 5: ChIP-seq (seedling)
- UAP56a (AT5G11170), DEAD/DEAH box RNA helicase family protein: ChIP-seq (seedling)
- AT5G11225, tRNA-Gly: ChIP-seq (seedling)
- AT5G11330, FAD/NAD(P)-binding oxidoreductase family protein: ChIP-seq (seedling)
- AT5G11430, SPOC domain / Transcription elongation factor S-II protein: ChIP-seq (seedling)
- AT5G11480, P-loop containing nucleoside triphosphate hydrolases superfamily protein: ChIP-seq (seedling)
- MYB3R-4 (AT5G11510), myb domain protein 3r-4: ChIP-seq (seedling)
- ASP3 (AT5G11520), aspartate aminotransferase 3: ChIP-seq (seedling)
- AT5G11620, SWIM zinc finger family protein / mitogen-activated protein kinase kinase kinase (MAPKKK)-like protein: ChIP-seq (seedling)
- NOXY2 (AT5G11630), uncharacterized protein: ChIP-seq (seedling)
- AT5G11650, alpha/beta-Hydrolases superfamily protein: ChIP-seq (seedling)
- AT5G11680, classical AGP protein: ChIP-seq (seedling)
- TIM17-3 (AT5G11690), translocase inner membrane subunit 17-3: ChIP-seq (seedling)
- AGP15 (AT5G11740), arabinogalactan protein 15: ChIP-seq (seedling)
- KEA6 (AT5G11800), K+ efflux antiporter 6: ChIP-seq (seedling)
- AT5G11980, conserved oligomeric Golgi complex component-related / COG complex component-like protein: ChIP-seq (seedling)
- AT5G12150, Rho GTPase activation protein (RhoGAP) with PH domain-containing protein: ChIP-seq (seedling)
- LRP1 (AT5G12330), Lateral root primordium (LRP) protein-like protein: ChIP-seq (seedling)
- AT5G12400, PHD-finger and DNA binding domain-containing protein: ChIP-seq (seedling)
- AT5G12470, UvrABC system C protein, putative (DUF3411): ChIP-seq (seedling)
- DiT1 (AT5G12860), dicarboxylate transporter 1: ChIP-seq (seedling)
- AT5G12950, proline-tRNA ligase (DUF1680): ChIP-seq (seedling)
- GSL12 (AT5G13000), glucan synthase-like 12: ChIP-seq (seedling)
- EML3 (AT5G13020), Emsy N Terminus (ENT)/ plant Tudor-like domains-containing protein: ChIP-seq (seedling)
- AT5G13030, selenoprotein O: ChIP-seq (seedling)
- AT5G13070, MSF1-like family protein: ChIP-seq (seedling)
- G6PD2 (AT5G13110), glucose-6-phosphate dehydrogenase 2: ChIP-seq (seedling)
- GILP (AT5G13190), GSH-induced LITAF domain protein: ChIP-seq (seedling)
- AT5G13200, GRAM domain family protein: ChIP-seq (seedling)
- AT5G13225, ncRNA: ChIP-seq (seedling)
- AT5G13230, Tetratricopeptide repeat (TPR)-like superfamily protein: ChIP-seq (seedling)
- CRN (AT5G13290), Protein kinase superfamily protein: ChIP-seq (seedling)
- SFC (AT5G13300), ARF GTPase-activating protein: ChIP-seq (seedling)
- Rap2.6L (AT5G13330), uncharacterized protein: ChIP-seq (seedling)
- AT5G13340, arginine/glutamate-rich 1 protein: ChIP-seq (seedling)
- NEF1 (AT5G13390), no exine formation 1: ChIP-seq (seedling)
- FY (AT5G13480), Transducin/WD40 repeat-like superfamily protein: ChIP-seq (seedling)
- AAC2 (AT5G13490), ADP/ATP carrier 2: ChIP-seq (seedling)
- KEG (AT5G13530), protein kinases;ubiquitin-protein ligase: ChIP-seq (seedling)
- AT5G13610, sporulation RMD1-like protein, putative (DUF155): ChIP-seq (seedling)
- GUN5 (AT5G13630), magnesium-chelatase subunit chlH, chloroplast, putative / Mg-protoporphyrin IX chelatase, putative (CHLH): ChIP-seq (seedling)
- AT5G13760, Plasma-membrane choline transporter family protein: ChIP-seq (seedling)
- AT5G13810, Glutaredoxin family protein: ChIP-seq (seedling)
- XTH5 (AT5G13870), xyloglucan endotransglucosylase/hydrolase 5: ChIP-seq (seedling)
- AT5G13940, aminopeptidase: ChIP-seq (seedling)
- AT5G13970, midasin-like protein: ChIP-seq (seedling)
- AT5G14011: ChIP-seq (seedling)
- AT5G14030, translocon-associated protein beta (TRAPB) family protein: ChIP-seq (seedling)
- AT5G14050, Transducin/WD40 repeat-like superfamily protein: ChIP-seq (seedling)
- ABCI11 (AT5G14100), non-intrinsic ABC protein 14: ChIP-seq (seedling)
- AT5G14140, nucleic acid binding / zinc ion binding protein: ChIP-seq (seedling)
- CHC1 (AT5G14170), SWIB/MDM2 domain superfamily protein: ChIP-seq (seedling)
- IMD1 (AT5G14200), isopropylmalate dehydrogenase 1: ChIP-seq (seedling)
- AT5G14240, Thioredoxin superfamily protein: ChIP-seq (seedling)
- COP13 (AT5G14250), Proteasome component (PCI) domain protein: ChIP-seq (seedling)
- AT5G14260, Rubisco methyltransferase family protein: ChIP-seq (seedling)
- AT5G14350, Pentatricopeptide repeat (PPR) superfamily protein: ChIP-seq (seedling)
- AT5G14360, Ubiquitin-like superfamily protein: ChIP-seq (seedling)
- AT5G14430, S-adenosyl-L-methionine-dependent methyltransferases superfamily protein: ChIP-seq (seedling)
- AT5G14470, GHMP kinase family protein: ChIP-seq (seedling)
- AT5G14530, Transducin/WD40 repeat-like superfamily protein: ChIP-seq (seedling)
- AT5G14590, Isocitrate/isopropylmalate dehydrogenase family protein: ChIP-seq (seedling)
- AT5G14600, S-adenosyl-L-methionine-dependent methyltransferases superfamily protein: ChIP-seq (seedling)
- AT5G14710, proteasome assembly chaperone-like protein: ChIP-seq (seedling)
- AT5G14720, Protein kinase superfamily protein: ChIP-seq (seedling)
- AT5G14770, PPR repeat protein: ChIP-seq (seedling)
- AT5G15260, ribosomal protein L34e superfamily protein: ChIP-seq (seedling)
- CLPB3 (AT5G15450), casein lytic proteinase B3: ChIP-seq (seedling)
- AT5G15500, Ankyrin repeat family protein: ChIP-seq (seedling)
- AT5G15570, Bromodomain transcription factor: ChIP-seq (seedling)
- AT5G15710, Galactose oxidase/kelch repeat superfamily protein: ChIP-seq (seedling)
- AT5G15750, Alpha-L RNA-binding motif/Ribosomal protein S4 family protein: ChIP-seq (seedling)
- AT5G15820, RING/U-box superfamily protein: ChIP-seq (seedling)
- MIR865 (AT5G15833), ncRNA: ChIP-seq (seedling)
- PCME (AT5G15860), prenylcysteine methylesterase: ChIP-seq (seedling)
- AT5G15880, golgin family A protein: ChIP-seq (seedling)
- KIN1 (AT5G15960), stress-responsive protein (KIN1) / stress-induced protein (KIN1): ChIP-seq (seedling)
- AT5G16060, Cytochrome c oxidase biogenesis protein Cmc1-like protein: ChIP-seq (seedling)
- CRS1 (AT5G16180), maize chloroplast splicing factor-like protein: ChIP-seq (seedling)
- AT5G16200, 50S ribosomal protein-like protein: ChIP-seq (seedling)
- AT5G16220, Octicosapeptide/Phox/Bem1p family protein: ChIP-seq (seedling)
- AT5G16240, Plant stearoyl-acyl-carrier-protein desaturase family protein: ChIP-seq (seedling)
- AT5G16250, uncharacterized protein: ChIP-seq (seedling)
- UCH1 (AT5G16310), Peptidase C12, ubiquitin carboxyl-terminal hydrolase 1: ChIP-seq (seedling)
- FRL1 (AT5G16320), FRIGIDA like 1: ChIP-seq (seedling)
- AT5G16360, NC domain-containing protein-like protein: ChIP-seq (seedling)
- AT5G16550, voltage-dependent L-type calcium channel subunit: ChIP-seq (seedling)
- AT5G16720, caldesmon-like protein (Protein of unknown function, DUF593): ChIP-seq (seedling)
- AT5G16730, weak chloroplast movement under blue light protein (DUF827): ChIP-seq (seedling)
- TOZ (AT5G16750), Transducin family protein / WD-40 repeat family protein: ChIP-seq (seedling)
- ITPK1 (AT5G16760), Inositol 1,3,4-trisphosphate 5/6-kinase family protein: ChIP-seq (seedling)
- AT5G16810, Protein kinase superfamily protein: ChIP-seq (seedling)
- HSF3 (AT5G16820), heat shock factor 3: ChIP-seq (seedling)
- SYP21 (AT5G16830), syntaxin of plants 21: ChIP-seq (seedling)
- TERT (AT5G16850), telomerase reverse transcriptase: ChIP-seq (seedling)
- AT5G16870, Peptidyl-tRNA hydrolase II (PTH2) family protein: ChIP-seq (seedling)
- AT5G16890, Exostosin family protein: ChIP-seq (seedling)
- AT5G16950, krueppel-like factor: ChIP-seq (seedling)
- AT5G17070, serine/threonine-protein phosphatase 4 regulatory subunit-like protein: ChIP-seq (seedling)
- AT5G17270, Protein prenylyltransferase superfamily protein: ChIP-seq (seedling)
- UGP2 (AT5G17310), UDP-glucose pyrophosphorylase 2: ChIP-seq (seedling)
- ER-ANT1 (AT5G17400), endoplasmic reticulum-adenine nucleotide transporter 1: ChIP-seq (seedling)
- AT5G17410, Spc97 / Spc98 family of spindle pole body (SBP) component: ChIP-seq (seedling)
- AT5G17510, mediator of RNA polymerase II transcription subunit-like protein: ChIP-seq (seedling)
- PEX19-2 (AT5G17550), peroxin 19-2: ChIP-seq (seedling)
- AT5G17650, glycine/proline-rich protein: ChIP-seq (seedling)
- AT5G17840, DnaJ/Hsp40 cysteine-rich domain superfamily protein: ChIP-seq (seedling)
- PSRP6 (AT5G17870), plastid-specific 50S ribosomal protein 6: ChIP-seq (seedling)
- TRP1 (AT5G17990), tryptophan biosynthesis 1: ChIP-seq (seedling)
- SAUR20 (AT5G18020), SAUR-like auxin-responsive protein family: ChIP-seq (seedling)
- NCBP (AT5G18110), Putative cap-binding protein: ChIP-seq (seedling)
- AT5G18140, Chaperone DnaJ-domain superfamily protein: ChIP-seq (seedling)
- AT5G18200, putative galactose-1-phosphate uridyltransferase: ChIP-seq (seedling)
- AT5G18245, ncRNA: ChIP-seq (seedling)
- AT5G18255, ncRNA: ChIP-seq (seedling)
- AT5G18400, Cytokine-induced anti-apoptosis inhibitor 1, Fe-S biogenesi: ChIP-seq (seedling)
- AT5G18403, Putative membrane lipoprotein: ChIP-seq (seedling)
- PIR121 (AT5G18410), transcription activator: ChIP-seq (seedling)
- NUFIP (AT5G18440), GATA zinc finger protein: ChIP-seq (seedling)
- AT5G18475, Pentatricopeptide repeat (PPR) superfamily protein: ChIP-seq (seedling)
- CHR17 (AT5G18620), chromatin remodeling factor17: ChIP-seq (seedling)
- AT5G18630, alpha/beta-Hydrolases superfamily protein: ChIP-seq (seedling)
- AT5G18760, RING/U-box superfamily protein: ChIP-seq (seedling)
- AT5G18770, F-box/FBD-like domains containing protein: ChIP-seq (seedling)
- AT5G19030, RNA-binding (RRM/RBD/RNP motifs) family protein: ChIP-seq (seedling)
- AT5G19050, alpha/beta-Hydrolases superfamily protein: ChIP-seq (seedling)
- AT5G19060, cytochrome P450 family protein: ChIP-seq (seedling)
- LUL3 (AT5G19080), RING/U-box superfamily protein: ChIP-seq (seedling)
- AT5G19120, Eukaryotic aspartyl protease family protein: ChIP-seq (seedling)
- AT5G19151, uncharacterized protein: ChIP-seq (seedling)
- TBL11 (AT5G19160), TRICHOME BIREFRINGENCE-LIKE 11: ChIP-seq (seedling)
- AT5G19190, uncharacterized protein: ChIP-seq (seedling)
- AT5G19230, Glycoprotein membrane precursor GPI-anchored: ChIP-seq (seedling)
- AT5G19240, Glycoprotein membrane precursor GPI-anchored: ChIP-seq (seedling)
- AT5G19300, methyltransferase C9orf114 protein: ChIP-seq (seedling)
- ARIA (AT5G19330), ARM repeat protein interacting with ABF2: ChIP-seq (seedling)
- AT5G19440, NAD(P)-binding Rossmann-fold superfamily protein: ChIP-seq (seedling)
- CDPK19 (AT5G19450), calcium-dependent protein kinase 19: ChIP-seq (seedling)
- AT5G19670, Exostosin family protein: ChIP-seq (seedling)
- STT3A (AT5G19690), staurosporin and temperature sensitive 3-like A: ChIP-seq (seedling)
- AT5G19750, Peroxisomal membrane 22 kDa (Mpv17/PMP22) family protein: ChIP-seq (seedling)
- TUA3 (AT5G19770), tubulin alpha-3: ChIP-seq (seedling)
- TUA5 (AT5G19780), tubulin alpha-5: ChIP-seq (seedling)
- AT5G19830, Peptidyl-tRNA hydrolase family protein: ChIP-seq (seedling)
- RbcX2 (AT5G19855), Chaperonin-like RbcX protein: ChIP-seq (seedling)
- AT5G19870, transmembrane epididymal protein (DUF716): ChIP-seq (seedling)
- AT5G19930, integral membrane protein (Protein of unknown function DUF92, transmembrane): ChIP-seq (seedling)
- AT5G19940, Plastid-lipid associated protein PAP / fibrillin family protein: ChIP-seq (seedling)
- AT5G19950, tudor domain protein (DUF1767): ChIP-seq (seedling)
- AT5G20160, Ribosomal protein L7Ae/L30e/S12e/Gadd45 family protein: ChIP-seq (seedling)
- Phox3 (AT5G20360), Octicosapeptide/Phox/Bem1p (PB1) domain-containing protein / tetratricopeptide repeat (TPR)-containing protein: ChIP-seq (seedling)
- XIK (AT5G20490), myosin family protein with Dil: ChIP-seq (seedling)
- AT5G20500, Glutaredoxin family protein: ChIP-seq (seedling)
- COPT5 (AT5G20650), copper transporter 5: ChIP-seq (seedling)
- AT5G20660, Zn-dependent exopeptidases superfamily protein: ChIP-seq (seedling)
- AT5G20700, senescence-associated family protein, putative (DUF581): ChIP-seq (seedling)
- AT5G20790, uncharacterized protein: ChIP-seq (seedling)
- JAZ12 (AT5G20900), jasmonate-zim-domain protein 12: ChIP-seq (seedling)
- AIP2 (AT5G20910), RING/U-box superfamily protein: ChIP-seq (seedling)
- AT5G21050, hyccin: ChIP-seq (seedling)
- AT5G21070, Fe(3+) dicitrate transport system permease: ChIP-seq (seedling)
- TPR7 (AT5G21990), Tetratricopeptide repeat (TPR)-like superfamily protein: ChIP-seq (seedling)
- AT5G22070, Core-2/I-branching beta-1,6-N-acetylglucosaminyltransferase family protein: ChIP-seq (seedling)

Regulon: PIF4 regulon
Regulator gene: AT2G43010, phytochrome interacting factor 4
